SynGO synapse annotation of Rpl28
GO-CAM causal activity model. Organism: Mus musculus.
Rationale: 18/5/2018 Pim rule: NAS_CPLX_1 rationale: Ribosomes are present in the axonal compartment (Fig.1, RL22 used as marker protein using the RiboTag mouse line; electron and fluorescence microscopy) and protein translation is shown to occur in this compartment (PMID:27321671). RL28 is a generally accepted constituent of the ribosome. No functions of RL28 are known independent from the ribosomal complex. Inference to term "ribosome (GO:0005840)" part_of "presynapse (GO:0098793)" is trivial. C_ref CC: SynGO ID #1681 ("presynaptic ribosome") P_inf CC: SynGO ID #3164 P_inf CC additional: - Bayes et al.(2012), PMID:23071613, TableS1, prep:psd - Distler et al.(2014), PMID:25211037, Table S1, prep:synapse Complex membership: RL28 protein is a fixed member of the 60S ribosomal subunit complex. - Shown in crystal structure (PMID:25901680, see Fig.1, name: eL28) - GO annotations to "structural constituent of ribosome (GO:0003735)" (ISO and IEA). Experimental description: "In-depth protein profiling of the postsynaptic density from mouse hippocampus using data-independent acquisition proteomics."
Gene products: Rpl28

Annotated activities:
1. activity of Rpl28 [author statement without traceable support: PMID 25211037]
   occurs in: ribosome (part of presynapse) [PMID 25211037]